MicroRNA-96: A therapeutic and diagnostic tumor marker
MicroRNA-96: A therapeutic and diagnostic tumor marker . Hamid Reza Rahimi, et al. Iran J Basic Med Sci. 2022 Jan;25(1):3-13. PMC9118275, F3

MiR-96 is involved in tumor progression and invasion through regulation of the WNT signaling pathway

Text mining of the figure suggests these Homo sapiens genes: HBP1, SFRP4, GSK3B, CTNNB1, NPTX2, APC
